Regulon: L19_leader regulon
Species: Bacillus pumilus SAFR-032
Database: RegPrecise 3
Biological process: Ribosome biogenesis
Regulator family: RF00556
Regulog: L19_leader - Bacillales
Regulator type: RNA regulatory element
Size: 1 genes in 1 operons
Method: comparative genomics reconstruction; positions are relative to the first gene's start codon

Regulated operons:
Operon rplS
  Element: CGATGTTCCGCTGCA... at -60 (score 33.2)
  rplS (BPUM_1502): LSU ribosomal protein L19p
